Organism: Escherichia coli K-12 MG1655
General function: transposition, DNA-mediated
Specific function: Involved in the transposition of the insertion sequence IS3.

Gene Ontology
Function: DNA binding; transposase activity; transposition, DNA-mediated

Protein: Transposase InsE for insertion sequence IS3A (insE1, b0298, UniProt P0CF66)